EC 1.14.16.2: tyrosine 3-monooxygenase (BRENDA) (part 8 of 8)
Reaction: L-tyrosine + tetrahydrobiopterin + O2 = L-Dopa + 4a-hydroxytetrahydrobiopterin

Protein in Dilocarcinus pagei: Neotropical freshwater crab [Ponzoni 2014]
Natural substrates and products in Dilocarcinus pagei: L-tyrosine + tetrahydrobiopterin + O2 -> L-dopa + 4a-hydroxytetrahydrobiopterin + H2O [Ponzoni 2014]
Source tissue in Dilocarcinus pagei: abdominal ganglion [Ponzoni 2014]; subesophageal ganglion [Ponzoni 2014]; thoracic ganglion [Ponzoni 2014]; ventral nerve cord [Ponzoni 2014]
Names used in Dilocarcinus pagei: tyrosine hydroxylase [Ponzoni 2014]

Protein in Oryctolagus cuniculus: studied in [Lloyd 1981]
Substrates and products in Oryctolagus cuniculus: L-tyrosine + tetrahydrobiopterin + O2 -> 3,4-dihydroxy-L-phenylalanine + dihydrobiopterin + H2O (product: 3,4-dihydroxy-L-phenylalanine is identical with dopa) [Lloyd 1981]
Specific activity in Oryctolagus cuniculus: 0.04 µmol/min/mg (purified enzyme) [Lloyd 1981]
Source tissue in Oryctolagus cuniculus: adrenal gland [Lloyd 1981]
Temperature optimum in Oryctolagus cuniculus: 37 °C (assay at) [Lloyd 1981]
Storage in Oryctolagus cuniculus: -80°C, 20 mM Tris-HCl, pH 7.4, 8% sucrose, dithiothreitol, several months [Lloyd 1981]

Protein in Meriones unguiculatus: studied in [Lee 2008a]
Source tissue in Meriones unguiculatus: brain [Lee 2008a]; hypothalamus (the enzyme content is reduced in the hypothalamic paraventricular nucleus, neurons and neuropil, of the seizure-sensitive gerbils) [Lee 2008a]; neuron (amount of immunoreactive neurons in seizure-sensitive and seizure-resistant gerbils, overview) [Lee 2008a]; neutrophil [Lee 2008a]
Names used in Meriones unguiculatus: tyrosine hydroxylase [Lee 2008a]

Protein in Drosophila virilis: studied in [Gruntenko 2009]
Substrates and products in Drosophila virilis: L-tyrosine + 5,6,7,8-tetrahydro-L-biopterin + O2 -> 3,4-dihydroxy-L-phenylalanine + 4a-hydroxytetrahydro-L-biopterin [Gruntenko 2009]
Cofactors in Drosophila virilis: 5,6,7,8-tetrahydro-L-biopterin [Gruntenko 2009]
Activators (+) in Drosophila virilis: 20-hydroxyecdysone (20-hydroxyecdysone feeding (0.06 mg) leads to a substantial rise in tyrosine hydroxylase activity) [Gruntenko 2009]; juvenile hormone-III (0.0001 or 0.0002 mg juvenile hormone-III application leads to a substantial rise in tyrosine hydroxylase activity) [Gruntenko 2009]
Names used in Drosophila virilis: tyrosine hydroxylase [Gruntenko 2009]

Protein in Azumapecten farreri nipponensis / Mizuhopecten yessoensis: studied in [Kotsyuba 2009]
Expression in Azumapecten farreri nipponensis / Mizuhopecten yessoensis: up-regulated (the initial stress stage (for 10 min at 30°C) is accompanied by an increase of the relative content of tyrosine hydroxylase-positive neurons in some central nervous system areas) [Kotsyuba 2009]
Source tissue in Azumapecten farreri nipponensis / Mizuhopecten yessoensis: central nervous system [Kotsyuba 2009]; ganglion [Kotsyuba 2009]; neuron [Kotsyuba 2009]
Names used in Azumapecten farreri nipponensis / Mizuhopecten yessoensis: tyrosine hydroxylase [Kotsyuba 2009]

Protein in Anolis carolinensis / Danio rerio / Felis catus / Gadus morhua / Gasterosteus aculeatus / Latimeria chalumnae / Meleagris gallopavo / Oryzias latipes / Pongo abelii / Taeniopygia guttata / Takifugu rubripes / Tursiops truncatus / Xenopus tropicalis: studied in [Banerjee 2014]
Natural substrates and products in Anolis carolinensis / Danio rerio / Felis catus / Gadus morhua / Gasterosteus aculeatus / Latimeria chalumnae / Meleagris gallopavo / Oryzias latipes / Pongo abelii / Taeniopygia guttata / Takifugu rubripes / Tursiops truncatus / Xenopus tropicalis: L-tyrosine + tetrahydrobiopterin + O2 -> L-dopa + 4a-hydroxytetrahydrobiopterin + H2O [Banerjee 2014]
Expression in Anolis carolinensis / Danio rerio / Felis catus / Gadus morhua / Gasterosteus aculeatus / Latimeria chalumnae / Meleagris gallopavo / Oryzias latipes / Pongo abelii / Taeniopygia guttata / Takifugu rubripes / Tursiops truncatus / Xenopus tropicalis: up-regulated (heterogeneous nuclear ribonucleoprotein K is a transactivator of enzyme transcription) [Banerjee 2014]
Cloning in Anolis carolinensis / Danio rerio / Felis catus / Gadus morhua / Gasterosteus aculeatus / Latimeria chalumnae / Meleagris gallopavo / Oryzias latipes / Pongo abelii / Taeniopygia guttata / Takifugu rubripes / Tursiops truncatus / Xenopus tropicalis: expressed in SN4741 cells [Banerjee 2014]
Names used in Anolis carolinensis / Danio rerio / Felis catus / Gadus morhua / Gasterosteus aculeatus / Latimeria chalumnae / Meleagris gallopavo / Oryzias latipes / Pongo abelii / Taeniopygia guttata / Takifugu rubripes / Tursiops truncatus / Xenopus tropicalis: tyrosine hydroxylase [Banerjee 2014]

Protein in Gallus gallus: tyrosine hydroxylase (Q9PU40) [Banerjee 2014]
Natural substrates and products in Gallus gallus: L-tyrosine + tetrahydrobiopterin + O2 -> L-dopa + 4a-hydroxytetrahydrobiopterin + H2O [Banerjee 2014]
Expression in Gallus gallus: up-regulated (heterogeneous nuclear ribonucleoprotein K is a transactivator of enzyme transcription) [Banerjee 2014]
Cloning in Gallus gallus: expressed in SN4741 cells [Banerjee 2014]
Names used in Gallus gallus: tyrosine hydroxylase [Banerjee 2014]

Protein in Mus musculus C57/BL6J: C57BL/6J mice [Liu 2008]
Natural substrates and products in Mus musculus C57/BL6J: L-tyrosine + tetrahydrobiopterin + O2 -> 3,4-dihydroxy-L-phenylalanine + 4a-hydroxytetrahydrobiopterin + H2O (rate-limiting enzyme in dopamine biosynthesis, tyrosine hydroxylase activity and dopamine biosynthesis are enhanced by down-regulation of alpha-synuclein. Loss of functional alpha-synuclein may result in increased dopamine levels in neurons that may lead to cell injury or even death and is involved in Parkinson's disease) [Liu 2008]
Substrates and products in Mus musculus C57/BL6J: L-tyrosine + tetrahydrobiopterin + O2 -> 3,4-dihydroxy-L-phenylalanine + 4a-hydroxytetrahydrobiopterin + H2O [Liu 2008]

Protein in Macaca mulatta / Pan troglodytes: FCPE (Q40301) [Warner 2009]
Cloning in Macaca mulatta / Pan troglodytes: expressed in SH-SY5Y, SK-N-BE(2), and IMR-32 cells [Warner 2009]
Names used in Macaca mulatta / Pan troglodytes: tyrosine hydroxylase [Warner 2009]

Protein in Drosophila melanogaster Canton S / Drosophila virilis 101: studied in [Gruntenko 2009]
Substrates and products in Drosophila melanogaster Canton S / Drosophila virilis 101: L-tyrosine + 5,6,7,8-tetrahydro-L-biopterin + O2 -> 3,4-dihydroxy-L-phenylalanine + 4a-hydroxytetrahydro-L-biopterin [Gruntenko 2009]

Protein in Caenorhabditis elegans N2 Bristol: studied in [Calvo 2011]
Natural substrates and products in Caenorhabditis elegans N2 Bristol: L-tyrosine + tetrahydrobiopterin + O2 -> 3,4-dihydroxy-L-phenylalanine + dihydrobiopterin + H2O (the enzyme shows high substrate specificity for L-tyrosine) [Calvo 2011]

Protein in Tribolium castaneum GA-1: A5YVV2 [Gorman 2010]

References:
[Lloyd 1981] Lloyd, T.; Walega, M.A. Purification of tyrosine hydroxylase by high-pressure liquid chromatography (1981), Anal. Biochem., 116, 559-563.
[Lee 2008a] Lee, C.H.; Choi, J.H.; Chung, D.W.; Hwang, I.K.; Yoon, Y.S.; Won, M.H.; Lee, I.S. Reduced immunoreactivity of tyrosine hydroxylase in the hypothalamic paraventricular nucleus of the seizure sensitive gerbil (2008), J. Vet. Med. Sci., 70, 645-648.
[Liu 2008] Liu, D.; Jin, L.; Wang, H.; Zhao, H.; Zhao, C.; Duan, C.; Lu, L.; Wu, B.; Yu, S.; Chan, P.; Li, Y.; Yang, H. Silencing alpha-synuclein gene expression enhances tyrosine hydroxylase activity in MN9D cells (2008), Neurochem. Res., 33, 1401-1409.
[Gruntenko 2009] Gruntenko, N.E.; Karpova, E.K.; Chentsova, N.A.; Adonyeva, N.V.; Rauschenbach, I.Y. 20-hydroxyecdysone and juvenile hormone influence tyrosine hydroxylase activity in Drosophila females under normal and heat stress conditions (2009), Arch. Insect Biochem. Physiol., 72, 263-272.
[Warner 2009] Warner, L.R.; Babbitt, C.C.; Primus, A.E.; Severson, T.F.; Haygood, R.; Wray, G.A. Functional consequences of genetic variation in primates on tyrosine hydroxylase (TH) expression in vitro (2009), Brain Res., 1288, 1-8.
[Kotsyuba 2009] Kotsyuba, E. Effects of temperature stress on NO-synthase and tyrosine hydroxylase activities in the central nervous system of bivalve molluscs (2009), J. Evol. Biochem. Physiol., 45, 138-146.
[Gorman 2010] Gorman, M.J.; Arakane, Y. Tyrosine hydroxylase is required for cuticle sclerotization and pigmentation in Tribolium castaneum (2010), Insect Biochem. Mol. Biol., 40, 267-273.
[Calvo 2011] Calvo, A.; Pey, A.; Miranda-Vizuete, A.; Døskeland, A.; Martinez, A. Divergence in enzyme regulation between Caenorhabditis elegans and human tyrosine hydroxylase, the key enzyme in the synthesis of dopamine (2011), Biochem. J., 434, 133-141.
[Banerjee 2014] Banerjee, K.; Wang, M.; Cai, E.; Fujiwara, N.; Baker, H.; Cave, J.W. Regulation of tyrosine hydroxylase transcription by hnRNP K and DNA secondary structure (2014), Nat. Commun., 5, 5769 .
[Ponzoni 2014] Ponzoni, S. Tyrosine hydroxylase protein expression in ventral nerve cord of Neotropical freshwater crab (2014), Tissue Cell, 46, 482-489 .